Organism: Burkholderia vietnamiensis (strain G4 / LMG 22486) (Burkholderia cepacia (strain R1808))

Sub-pathway: (R)-pantoate from 3-methyl-2-oxobutanoate
Step 1 of 2: 3-methyl-2-oxobutanoate hydroxymethyltransferase, gene panB (Bcep1808_0715), UniProt A4JBS4, EC 2.1.2.11
  (6R)-5,10-methylene-5,6,7,8-tetrahydrofolate + 3-methyl-2-oxobutanoate + H2O = 2-dehydropantoate + (6S)-5,6,7,8-tetrahydrofolate [RHEA:11824]
  Cofactors: Mg(2+)
  Location: Cytoplasm
  Evidence for the pathway: by sequence model

Sub-pathway: beta-alanine from L-aspartate
Step 1 of 1: Aspartate 1-decarboxylase, gene panD (Bcep1808_2527), UniProt A4JGX2, EC 4.1.1.11
  L-aspartate + H(+) = beta-alanine + CO2 [RHEA:19497]
  Cofactors: pyruvate
  Location: Cytoplasm
  Function: Catalyzes the pyruvoyl-dependent decarboxylation of aspartate to produce beta-alanine.
  Evidence for the pathway: by sequence model

Sub-pathway: (R)-pantothenate from (R)-pantoate and beta-alanine
Step 1 of 1: Pantothenate synthetase, gene panC (Bcep1808_2526), UniProt A4JGX1, EC 6.3.2.1
  (R)-pantoate + beta-alanine + ATP = (R)-pantothenate + AMP + diphosphate + H(+) [RHEA:10912]
  Location: Cytoplasm
  Evidence for the pathway: by sequence model

Pathway: (R)-pantothenate biosynthesis (cofactor biosynthesis) in Burkholderia vietnamiensis (strain G4 / LMG 22486) (Burkholderia cepacia (strain R1808)).
